Polycyclic aromatic hydrocarbon degradation (SABIO-RK pathway)
Class: Xenobiotics Biodegradation and Metabolism

1. CH3-R + 1-Phenanthrol <-> Ciliary neurotrophic factor receptor alpha + 1-Methoxyphenanthrene
2. NAD+ + (3S,4R)-3,4-Dihydroxycyclohexa-1,5-diene-1,4-dicarboxylate <-> NADH + H+ + CO2 + 3,4-Dihydroxybenzoate
3. 3,4-Dihydroxyphthalate <-> CO2 + 3,4-Dihydroxybenzoate
4. H2O + Dihydrocoumarin <-> 3-(2-Hydroxyphenyl)propanoate
5. NAD+ + (+)-cis-3,4-Dihydrophenanthrene-3,4-diol <-> NADH + H+ + Phenanthrene-3,4-diol
6. NAD+ + cis-4,5-Dihydroxycyclohexa-1(6),2-diene-1,2-dicarboxylate <-> NADH + H+ + 4,5-Dihydroxyphthalate
7. NAD+ + Fluoren-9-ol <-> NADH + H+ + Fluoren-9-one
8. NADP+ + Fluoren-9-ol <-> H+ + NADPH + Fluoren-9-one
9. 4-Hydroxyphthalate <-> CO2 + 3-Hydroxybenzoate
10. 2 H+ + O2 + Fluorene <-> 3,4-Dihydroxyfluorene
11. 2 H+ + O2 + Fluorene <-> 1,2-Dihydroxyfluorene
12. 3,4-Dihydroxy-3,4-dihydro-9-fluorenone <-> H2O + 4-Hydroxy-9-fluorenone
13. NAD+ + H2O + 2-Carboxybenzaldehyde <-> NADH + H+ + Phthalate
14. Phenanthrene-1,2-oxide <-> 1-Phenanthrol
15. H2O + Phenanthrene-9,10-oxide <-> trans-9(S),10(S)-Dihydrodiolphenanthrene
16. H2O + n Poly(ethylene terephthalate) <-> n-1 Poly(ethylene terephthalate) + Mono(2-hydroxyethyl) terephthalate
17. O2 + 3,4-Dihydroxybenzoate <-> 3-Carboxy-cis,cis-muconate
18. O2 + 3,4-Dihydroxybenzoate <-> 4-Carboxy-2-hydroxymuconate semialdehyde
19. ATP + NAD+ + FAD + 3-(2-Hydroxyphenyl)propanoate + Coenzyme A <-> NADH + Diphosphate + AMP + H+ + Acetyl-CoA + Salicylate + FADH2
20. O2 + Phenanthrene-3,4-diol <-> 2-Hydroxy-2H-benzo[h]chromene-2-carboxylate
21. 4,5-Dihydroxyphthalate <-> CO2 + 3,4-Dihydroxybenzoate
22. H+ + NADPH + O2 + 3-Hydroxybenzoate <-> H2O + NADP+ + 3,4-Dihydroxybenzoate
23. O2 + 3,4-Dihydroxyfluorene <-> 2-Hydroxy-4-(1-oxo-1,3-dihydro-2H-inden-2-ylidene)-but-2-enoic acid
24. O2 + 1,2-Dihydroxyfluorene <-> 2-Hydroxy-4-(2-oxo-1,3-dihydro-2H-inden-1-ylidene)but-2-enoic acid
25. H2O + Mono(2-hydroxyethyl) terephthalate <-> Glycol + Terephthalate
   mono(ethylene terephthalate) hydrolase (EC 3.1.1.102): Ideonella sakaiensis ISF6_0224 (A0A0K8P8E7); Thermobifida fusca cut2 (E5BBQ3)
26. 2-Hydroxy-2H-benzo[h]chromene-2-carboxylate <-> cis-4-(1'-Hydroxynaphth-2'-yl)-2-oxobut-3-enoate
27. H2O + 2-Hydroxy-4-(1-oxo-1,3-dihydro-2H-inden-2-ylidene)-but-2-enoic acid <-> Pyruvate + 2-Formyl-1-indanone
28. H2O + 2-Hydroxy-4-(2-oxo-1,3-dihydro-2H-inden-1-ylidene)but-2-enoic acid <-> Pyruvate + 1-Formyl-2-indanone
29. H2O + cis-4-(1'-Hydroxynaphth-2'-yl)-2-oxobut-3-enoate <-> Pyruvate + 1-Hydroxy-2-naphthaldehyde
30. NAD+ + H2O + 1-Hydroxy-2-naphthaldehyde <-> NADH + H+ + 1-Hydroxy-2-naphthoate